3,4-Dihydroxyphenylacetic Acid
Rattus norvegicus, Comparative Toxicogenomics Database, MeSH D015102

3,4-Dihydroxyphenylacetic Acid results in increased expression of mRNA:
- Gstp1, Nqo1 (PMID 19743802)

3,4-Dihydroxyphenylacetic Acid analog binds to protein:
- Actb (PMID 19743802)

3,4-Dihydroxyphenylacetic Acid results in increased phosphorylation of protein:
- Akt1 (PMID 29981789)

3,4-Dihydroxyphenylacetic Acid results in decreased phosphorylation of protein:
- Gys1 (PMID 29981789)

Interactions in context:
- Catechin inhibits the reaction [3,4-Dihydroxyphenylacetic Acid analog binds to ACTB protein] (PMID 19743802)
- epicatechin gallate inhibits the reaction [3,4-Dihydroxyphenylacetic Acid analog binds to ACTB protein] (PMID 19743802)
- Quercetin inhibits the reaction [3,4-Dihydroxyphenylacetic Acid analog binds to ACTB protein] (PMID 19743802)
- [3,4-Dihydroxyphenylacetic Acid co-treated with Glucose] results in increased phosphorylation of AKT1 protein (PMID 29981789)
- CARTPT protein results in increased abundance of 3,4-Dihydroxyphenylacetic Acid (PMID 15659233)
- COMT protein results in increased methylation of 3,4-Dihydroxyphenylacetic Acid (PMID 11160877)
- [Tolcapone results in decreased activity of COMT protein] which results in increased abundance of 3,4-Dihydroxyphenylacetic Acid (PMID 15190105, 16012872)
- 3,4-Dihydroxyphenylacetic Acid inhibits the reaction [Glucose results in increased phosphorylation of GYS1 protein] (PMID 29981789)
- 3,4-Dihydroxyphenylacetic Acid inhibits the reaction [Glucose results in decreased expression of and results in decreased phosphorylation of INSR protein] (PMID 29981789)
- 3,4-Dihydroxyphenylacetic Acid results in increased expression of and results in increased phosphorylation of INSR protein (PMID 29981789)
- [Selegiline results in decreased activity of MAOB protein] which results in decreased abundance of 3,4-Dihydroxyphenylacetic Acid (PMID 16012872)
- [beta-funaltrexamine binds to and results in decreased activity of OPRM1 protein] inhibits the reaction [Morphine results in increased abundance of 3,4-Dihydroxyphenylacetic Acid] (PMID 8884884)
- 3,4-Dihydroxyphenylacetic Acid inhibits the reaction [SLC22A8 protein results in increased uptake of estrone sulfate] (PMID 10224140)

Effects on cell and tissue processes:
- [Paraquat affects amino acid metabolic process] which results in decreased abundance of 3,4-Dihydroxyphenylacetic Acid, in Corpus Striatum (PMID 32060784)
- Paraquat promotes the reaction [[Zinc affects amino acid metabolic process] which results in decreased abundance of 3,4-Dihydroxyphenylacetic Acid], in Corpus Striatum (PMID 32060784)
- [Zinc affects amino acid metabolic process] which results in decreased abundance of 3,4-Dihydroxyphenylacetic Acid, in Corpus Striatum (PMID 32060784)
- Zinc promotes the reaction [[Paraquat affects amino acid metabolic process] which results in decreased abundance of 3,4-Dihydroxyphenylacetic Acid], in Corpus Striatum (PMID 32060784)
- [2,4,5,2',4',5'-hexachlorobiphenyl results in increased dopamine catabolic process] which results in increased abundance of 3,4-Dihydroxyphenylacetic Acid, in PC12 Cells (PMID 29233657)
- [2-amino-1-methyl-6-phenylimidazo(4,5-b)pyridine results in decreased dopamine catabolic process] which results in decreased abundance of 3,4-Dihydroxyphenylacetic Acid, in Corpus Striatum (PMID 29378243)
- [amitraz results in decreased dopamine catabolic process] which results in decreased abundance of 3,4-Dihydroxyphenylacetic Acid, in Prefrontal Cortex (PMID 28463726)
- [amitraz results in decreased dopamine catabolic process] which results in decreased abundance of 3,4-Dihydroxyphenylacetic Acid, in Corpus Striatum (PMID 28463726)
- [amitraz results in decreased dopamine catabolic process] which results in decreased abundance of 3,4-Dihydroxyphenylacetic Acid, in Hippocampus (PMID 28463726)
- Tamoxifen inhibits the reaction [[amitraz results in decreased dopamine catabolic process] which results in decreased abundance of 3,4-Dihydroxyphenylacetic Acid], in Prefrontal Cortex (PMID 28463726)
- Tamoxifen inhibits the reaction [[amitraz results in decreased dopamine catabolic process] which results in decreased abundance of 3,4-Dihydroxyphenylacetic Acid], in Corpus Striatum (PMID 28463726)
- Tamoxifen inhibits the reaction [[amitraz results in decreased dopamine catabolic process] which results in decreased abundance of 3,4-Dihydroxyphenylacetic Acid], in Hippocampus (PMID 28463726)
- [Tamoxifen results in increased dopamine catabolic process] which results in increased abundance of 3,4-Dihydroxyphenylacetic Acid, in Prefrontal Cortex (PMID 28463726)
- [Tamoxifen results in increased dopamine catabolic process] which results in increased abundance of 3,4-Dihydroxyphenylacetic Acid, in Corpus Striatum (PMID 28463726)
- [Tamoxifen results in increased dopamine catabolic process] which results in increased abundance of 3,4-Dihydroxyphenylacetic Acid, in Hippocampus (PMID 28463726)
- [Air Pollutants, Occupational results in increased dopamine metabolic process] which results in decreased abundance of 3,4-Dihydroxyphenylacetic Acid, in Olfactory Bulb (PMID 33141058)
- [Air Pollutants, Occupational results in increased dopamine metabolic process] which results in decreased abundance of 3,4-Dihydroxyphenylacetic Acid, in Corpus Striatum (PMID 33141058)
- cerebrolysin inhibits the reaction [[Reserpine affects dopamine metabolic process] which results in increased abundance of 3,4-Dihydroxyphenylacetic Acid], in Cerebral Cortex (PMID 33279466)
- cerebrolysin inhibits the reaction [[Reserpine affects dopamine metabolic process] which results in increased abundance of 3,4-Dihydroxyphenylacetic Acid], in Hippocampus (PMID 33279466)
- [[cyhalothrin affects dopamine metabolic process] which results in decreased abundance of Dopamine metabolite] which results in decreased abundance of 3,4-Dihydroxyphenylacetic Acid, in Hippocampus (PMID 36126889)
- [[cyhalothrin affects dopamine metabolic process] which results in decreased abundance of Dopamine metabolite] which results in decreased abundance of 3,4-Dihydroxyphenylacetic Acid, in Prefrontal Cortex (PMID 36126889)
- [[cyhalothrin affects dopamine metabolic process] which results in decreased abundance of Dopamine metabolite] which results in decreased abundance of 3,4-Dihydroxyphenylacetic Acid, in Hypothalamus (PMID 36126889)
- [[cyhalothrin affects dopamine metabolic process] which results in decreased abundance of Dopamine metabolite] which results in decreased abundance of 3,4-Dihydroxyphenylacetic Acid, in Mesencephalon (PMID 36126889)
- [[cyhalothrin affects dopamine metabolic process] which results in decreased abundance of Dopamine metabolite] which results in decreased abundance of 3,4-Dihydroxyphenylacetic Acid, in Corpus Striatum (PMID 36126889)
- [Flunarizine affects dopamine metabolic process] which results in increased secretion of 3,4-Dihydroxyphenylacetic Acid, in Corpus Striatum (PMID 36427774)
- Fluoxetine inhibits the reaction [[Reserpine affects dopamine metabolic process] which results in increased abundance of 3,4-Dihydroxyphenylacetic Acid], in Cerebral Cortex (PMID 33279466)
- Fluoxetine inhibits the reaction [[Reserpine affects dopamine metabolic process] which results in increased abundance of 3,4-Dihydroxyphenylacetic Acid], in Hippocampus (PMID 33279466)
- [Nicardipine affects dopamine metabolic process] which results in increased secretion of 3,4-Dihydroxyphenylacetic Acid, in Corpus Striatum (PMID 36427774)
- [omega-Conotoxin GVIA affects dopamine metabolic process] which results in decreased secretion of 3,4-Dihydroxyphenylacetic Acid, in Corpus Striatum (PMID 36427774)
- [[omega-Conotoxin GVIA co-treated with phosphinothricin] affects dopamine metabolic process] which results in decreased secretion of 3,4-Dihydroxyphenylacetic Acid, in Corpus Striatum (PMID 36427774)
- [omega-conotoxin-MVIIC affects dopamine metabolic process] which results in decreased secretion of 3,4-Dihydroxyphenylacetic Acid, in Corpus Striatum (PMID 36427774)
- [[omega-conotoxin-MVIIC co-treated with phosphinothricin] affects dopamine metabolic process] which results in increased secretion of 3,4-Dihydroxyphenylacetic Acid, in Corpus Striatum (PMID 36427774)
- [phosphinothricin affects dopamine metabolic process] which results in increased secretion of 3,4-Dihydroxyphenylacetic Acid, in Corpus Striatum (PMID 36427774)
- [Reserpine affects dopamine metabolic process] which results in increased abundance of 3,4-Dihydroxyphenylacetic Acid, in Cerebral Cortex (PMID 33279466)
- [Reserpine affects dopamine metabolic process] which results in increased abundance of 3,4-Dihydroxyphenylacetic Acid, in Hippocampus (PMID 33279466)
- [sodium arsenite results in increased dopamine metabolic process] which results in increased abundance of 3,4-Dihydroxyphenylacetic Acid, in Corpus Striatum (PMID 30051311)
- 2-(4-morpholinyl)-8-phenyl-4H-1-benzopyran-4-one inhibits the reaction [3,4-Dihydroxyphenylacetic Acid inhibits the reaction [Glucose results in increased gluconeogenesis]], in Kidney Tubules, Proximal, Cell Line (PMID 29981789)
- 3,4-Dihydroxyphenylacetic Acid inhibits the reaction [Glucose results in increased gluconeogenesis], in Kidney Tubules, Proximal, Cell Line (PMID 29981789)
- dorsomorphin inhibits the reaction [3,4-Dihydroxyphenylacetic Acid inhibits the reaction [Glucose results in increased gluconeogenesis]], in Kidney Tubules, Proximal, Cell Line (PMID 29981789)
- 3,4-Dihydroxyphenylacetic Acid results in decreased glutathione transferase activity, in Mesencephalon, Dopaminergic Neurons, Cells, Cultured (PMID 34314733)
- [Chlorpyrifos affects L-dopa metabolic process] which results in decreased abundance of 3,4-Dihydroxyphenylacetic Acid, in Corpus Striatum (PMID 29859868)
- [Atrazine results in increased positive regulation of dopamine metabolic process] which results in increased abundance of 3,4-Dihydroxyphenylacetic Acid, in Corpus Striatum (PMID 28341570)
